GSD Ib

Organism: Homo sapiens
Source: Reactome R-HSA-3229133

The SLC37A4 transport protein in the endoplasmic reticulum membrane normally mediates the exchange of cytosolic glucose-6-phosphate and orthophosphate from the endoplasmic reticulum lumen. Defects in this transporter are associated with glycogen storage disease type Ib (Gerin et al. 1997; Chen et al. 2008; Veiga-da-Cunha et al. 1998).
Evidence (PubMed): 18337460, 9428641, 9758626

Part of: Glycogen storage diseases

Steps:

Step 1. Defective SLC37A4 does not exchange G6P and Pi across the ER membrane
Failed reaction: it does not take place, and no products form. Normal inputs: G6P [cytosol] + Pi [endoplasmic reticulum lumen]
Defective catalyst: SLC37A4 mutants [endoplasmic reticulum membrane], lacking its normal glucose 6-phosphate:phosphate antiporter activity
The SLC37A4 transport protein in the endoplasmic reticulum membrane normally mediates the exchange of cytosolic glucose-6-phosphate and orthophosphate from the endoplasmic reticulum lumen. Defects in this transporter are associated with glycogen storage disease type Ib. The two missense mutant forms of SLC37A4 annotated here are examples of the many that have been described (Gerin et al. 1997; Chen et al. 2008; Veiga-da-Cunha et al. 1998).
Where:
  G6P = alpha-D-glucose 6-phosphate(2-)
  SLC37A4 mutants = any of SLC37A4 G20D, SLC37A4 G88D
Evidence (PubMed): 18337460, 9428641, 9758626

Members (1): SLC37A4